EC 2.1.1.59: [cytochrome c]-lysine N-methyltransferase (BRENDA)
Reaction: S-adenosyl-L-methionine + [cytochrome c]-L-lysine = S-adenosyl-L-homocysteine + [cytochrome c]-N6-methyl-L-lysine
Class: Transferases > Transferring one-carbon groups > Methyltransferases
Synonyms: cytochrome c (lysine) methyltransferase, cytochrome c methyltransferase, cytochrome c-specific protein methylase III, cytochrome c-specific protein-lysine methyltransferase, methyltransferase, cytochrome c (lysine)
BRENDA pathways: carnitine metabolism
KEGG pathways: Lysine degradation

Valentine, J.; Pettigrew, G.W. A cytochrome c methyltransferase from Crithidia oncopelti (1982), Biochem. J., 201, 329-338.
Organisms: Strigomonas oncopelti
Reaction and mechanism: S-adenosyl-L-methionine + [cytochrome c]-L-lysine = S-adenosyl-L-homocysteine + [cytochrome c]-N6-methyl-L-lysine (specific methylation site, 1 lysine in cytochrome c, comparison)
Natural substrates and products: S-adenosyl-L-methionine + cytochrome c L-lysine -> S-adenosyl-L-homocysteine + cytochrome c N6-methyl-L-lysine
Substrates and products: S-adenosyl-L-methionine + cytochrome c L-lysine -> S-adenosyl-L-homocysteine + cytochrome c N6-methyl-L-lysine (lysine-72 of horse cytochrome c is a poor acceptor; product: uptake of methyl groups occurs only at lysine residue 8 and the terminal proline residue); S-adenosyl-L-methionine + cytochrome c L-lysine -> S-adenosyl-L-homocysteine + cytochrome c N6-methyl-L-lysine (Crithidia cytochrome c-557 is far the best substrate; product: uptake of methyl groups occurs only at lysine residue 8 and the terminal proline residue)
Specific activity: development of a radioactive assay method
Temperature optimum: 37 °C (assay at)

Nochumson, S.; Durban, E.; Kim, S.; Paik, W.K. Cytochrome c-specific protein methylase III from Neurospora crassa (1977), Biochem. J., 165, 11-18.
Organisms: Neurospora crassa
Reaction and mechanism: S-adenosyl-L-methionine + [cytochrome c]-L-lysine = S-adenosyl-L-homocysteine + [cytochrome c]-N6-methyl-L-lysine (specific methylation site, 1 lysine in cytochrome c, comparison)
Natural substrates and products: S-adenosyl-L-methionine + cytochrome c L-lysine -> S-adenosyl-L-homocysteine + cytochrome c N6-methyl-L-lysine
Substrates and products: S-adenosyl-L-methionine + cytochrome c L-lysine -> S-adenosyl-L-homocysteine + cytochrome c N6-methyl-L-lysine (horse heart cytochrome c-72; product: mixture of epsilon-N-monomethyllysine, epsilon-N-dimethyllysine and epsilon-N-trimethyllysine in the ratio 1:3:4); S-adenosyl-L-methionine + cytochrome c L-lysine -> S-adenosyl-L-homocysteine + cytochrome c N6-methyl-L-lysine (does not randomly methylate cytochrome c, but shows absolute specificity for some amino acid sequences; product: mixture of epsilon-N-monomethyllysine, epsilon-N-dimethyllysine and epsilon-N-trimethyllysine in the ratio 1:3:4); S-adenosyl-L-methionine + myoglobin L-lysine -> S-adenosyl-L-homocysteine + myoglobin N6-methyl-L-lysine (10% activity compared to cytochrome c); S-adenosyl-L-methionine + [cytochrome c]-L-lysine <=> S-adenosyl-L-homocysteine + [cytochrome c]-N6-methyl-L-lysine
KM: 0.0095 mM for S-adenosyl-L-methionine; 0.12 mM for [cytochrome c]-L-lysine
Specific activity: 0.000289 µmol/min/mg (partially purified enzyme)
Localisation: cytosol (74.3% of the enzyme activity); lipid bilayer (13.6% of the enzyme activity); membrane
Source tissue: mycelium
pH optimum: 9
Purification: partially

Durban, E.; Nochumson, S.; Kim, S.; Ki Paik, W. Cytochrome c-specific protein-lysine methyltransferase from Neurospora crassa. Purification, characterization, and substrate requirements (1978), J. Biol. Chem., 253, 1427-1435.
Organisms: Neurospora crassa
Reaction and mechanism: S-adenosyl-L-methionine + [cytochrome c]-L-lysine = S-adenosyl-L-homocysteine + [cytochrome c]-N6-methyl-L-lysine (specific methylation site, 1 lysine in cytochrome c, comparison)
Natural substrates and products: S-adenosyl-L-methionine + cytochrome c L-lysine -> S-adenosyl-L-homocysteine + cytochrome c N6-methyl-L-lysine
Substrates and products: S-adenosyl-L-methionine + CNBr peptide -> ?; S-adenosyl-L-methionine + cytochrome c L-lysine -> S-adenosyl-L-homocysteine + cytochrome c N6-methyl-L-lysine (horse heart cytochrome c-72; product: a single lysine residue at position 72 of horse heart cytochrome c is methylated); S-adenosyl-L-methionine + cytochrome c L-lysine -> S-adenosyl-L-homocysteine + cytochrome c N6-methyl-L-lysine (horse heart cytochrome c-72; product: mixture of epsilon-N-monomethyllysine, epsilon-N-dimethyllysine and epsilon-N-trimethyllysine in the ratio 1:3:4); S-adenosyl-L-methionine + cytochrome c L-lysine -> S-adenosyl-L-homocysteine + cytochrome c N6-methyl-L-lysine (important features in determining methyl-accepting activity: 1. reactive site such as-X-Lys-Lys-Y-, 2. length of polypeptide chain, 3. tertiary structure; product: a single lysine residue at position 72 of horse heart cytochrome c is methylated); S-adenosyl-L-methionine + cytochrome c L-lysine -> S-adenosyl-L-homocysteine + cytochrome c N6-methyl-L-lysine (important features in determining methyl-accepting activity: 1. reactive site such as-X-Lys-Lys-Y-, 2. length of polypeptide chain, 3. tertiary structure; product: mixture of epsilon-N-monomethyllysine, epsilon-N-dimethyllysine and epsilon-N-trimethyllysine in the ratio 1:3:4); S-adenosyl-L-methionine + cytochrome c L-lysine -> S-adenosyl-L-homocysteine + cytochrome c N6-methyl-L-lysine (does not randomly methylate cytochrome c, but shows absolute specificity for some amino acid sequences; product: a single lysine residue at position 72 of horse heart cytochrome c is methylated); S-adenosyl-L-methionine + cytochrome c L-lysine -> S-adenosyl-L-homocysteine + cytochrome c N6-methyl-L-lysine (does not randomly methylate cytochrome c, but shows absolute specificity for some amino acid sequences; product: mixture of epsilon-N-monomethyllysine, epsilon-N-dimethyllysine and epsilon-N-trimethyllysine in the ratio 1:3:4); S-adenosyl-L-methionine + cytochrome c L-lysine -> S-adenosyl-L-homocysteine + cytochrome c N6-methyl-L-lysine (also CNBr peptides of horse heart cytochrome c can serve as substrates, overview; product: a single lysine residue at position 72 of horse heart cytochrome c is methylated); S-adenosyl-L-methionine + cytochrome c L-lysine -> S-adenosyl-L-homocysteine + cytochrome c N6-methyl-L-lysine (also CNBr peptides of horse heart cytochrome c can serve as substrates, overview; product: mixture of epsilon-N-monomethyllysine, epsilon-N-dimethyllysine and epsilon-N-trimethyllysine in the ratio 1:3:4); S-adenosyl-L-methionine + cytochrome c L-lysine -> S-adenosyl-L-homocysteine + cytochrome c N6-methyl-L-lysine (overview: substrate activity of various cytochromes c; product: a single lysine residue at position 72 of horse heart cytochrome c is methylated); S-adenosyl-L-methionine + cytochrome c L-lysine -> S-adenosyl-L-homocysteine + cytochrome c N6-methyl-L-lysine (overview: substrate activity of various cytochromes c; product: mixture of epsilon-N-monomethyllysine, epsilon-N-dimethyllysine and epsilon-N-trimethyllysine in the ratio 1:3:4); S-adenosyl-L-methionine + [cytochrome c]-L-lysine <=> S-adenosyl-L-homocysteine + [cytochrome c]-N6-methyl-L-lysine
Inhibitors (-): S-adenosyl-L-homocysteine (competitive versus S-adenosyl-L-methionine); S-adenosyl-L-methionine
Ki: 0.002 mM for S-adenosyl-L-methionine
KM: 0.007 mM for CNBr peptide (residue 1-80 of horse heart cytochrome c); 0.03 mM for [cytochrome c]-L-lysine (of horse heart, heme-free); 0.04 mM for CNBr peptide (residue 1-65 or residue 66-104 of horse heart cytochrome c); 0.2 mM for [cytochrome c]-L-lysine (of horse heart, ethanol-denatured); 0.32 mM for [cytochrome c]-L-lysine (of horse heart, native); 1.7 mM for [cytochrome c]-L-lysine; 19 mM for S-adenosyl-L-methionine
Specific activity: 0.0295 µmol/min/mg (purified enzyme)
Localisation: cytosol
Molecular weight: 120000 Da (gel filtration)
pH optimum: 9
Temperature optimum: 37 °C (assay at)

Park, K.S.; Frost, B.; Tuck, M.; Ho, L.L.; Kim, S.; Paik, W.K. Enzymatic methylation of in vitro synthesized apocytochrome c enhances its transport into mitochondria (1987), J. Biol. Chem., 262, 14702-14708.
Organisms: Saccharomyces cerevisiae
Natural substrates and products: S-adenosyl-L-methionine + cytochrome c L-lysine -> S-adenosyl-L-homocysteine + cytochrome c N6-methyl-L-lysine
Substrates and products: S-adenosyl-L-methionine + cytochrome c L-lysine -> S-adenosyl-L-homocysteine + cytochrome c N6-methyl-L-lysine (recombinant substrate iso-1-apocytochrome c; product: mixture of epsilon-N-monomethyllysine, epsilon-N-dimethyllysine and epsilon-N-trimethyllysine in the ratio 1:3:4)
Inhibitors (-): puromycin; S-adenosyl-L-homocysteine
Cloning: in vitro transcription and translation of full length iso-1-cytochrome c gene, serves as substrate

Polevoda, B.; Martzen, M.R.; Das, B.; Phizicky, E.M.; Sherman, F. Cytochrome c methyltransferase, Ctm1p, of yeast (2000), J. Biol. Chem., 275, 20508-20513.
Organisms: Saccharomyces cerevisiae
Protein: encoded by Ctm1p, strain YHR109w
Substrates and products: S-adenosyl-L-methionine + cytochrome c L-lysine -> S-adenosyl-L-homocysteine + cytochrome c N6-methyl-L-lysine (specific for unmethylated cytochrome c); S-adenosyl-L-methionine + cytochrome c L-lysine -> S-adenosyl-L-homocysteine + cytochrome c N6-methyl-L-lysine (horse heart cytochrome c-72); S-adenosyl-L-methionine + cytochrome c L-lysine -> S-adenosyl-L-homocysteine + cytochrome c N6-methyl-L-lysine (trimethylation of recombinant iso-1-cytochrome c of lysine at position 72)
Cloning: expression of gluthathione-S-transferase-tagged Cmt1p in Saccharomyces cerevisiae and of His-tagged in Escherichia coli, Myc-tagged

Durban, E.; Kim, S.; Jun, G.J.; Paik, W.K. Cytochrome c-specific protein-lysine methyltransferase from Neurospora crassa: kinetic mechanism (1983), Korean J. Biochem., 15, 19-24.
Organisms: Neurospora crassa
Reaction and mechanism: S-adenosyl-L-methionine + [cytochrome c]-L-lysine = S-adenosyl-L-homocysteine + [cytochrome c]-N6-methyl-L-lysine (hybrid ping-pong mechanism)
Natural substrates and products: S-adenosyl-L-methionine + cytochrome c L-lysine -> S-adenosyl-L-homocysteine + cytochrome c N6-methyl-L-lysine
Substrates and products: S-adenosyl-L-methionine + cytochrome c L-lysine -> S-adenosyl-L-homocysteine + cytochrome c N6-methyl-L-lysine (horse heart cytochrome c-72); S-adenosyl-L-methionine + [cytochrome c]-L-lysine <=> S-adenosyl-L-homocysteine + [cytochrome c]-N6-methyl-L-lysine
Inhibitors (-): S-adenosyl-L-homocysteine (competitive versus S-adenosyl-L-methionine); S-adenosyl-L-methionine
Ki: 0.002 mM for S-adenosyl-L-methionine
KM: 1.7 mM for [cytochrome c]-L-lysine; 19 mM for S-adenosyl-L-methionine

Paik, W.K.; DiMaria, P. Enzymatic methylation and demethylation of protein-bound lysine residues (1984), Methods Enzymol., 106, 274-287.
Organisms: Neurospora crassa
Natural substrates and products: S-adenosyl-L-methionine + cytochrome c L-lysine -> S-adenosyl-L-homocysteine + cytochrome c N6-methyl-L-lysine
Substrates and products: S-adenosyl-L-methionine + CNBr peptide -> ?; S-adenosyl-L-methionine + cytochrome c L-lysine -> S-adenosyl-L-homocysteine + cytochrome c N6-methyl-L-lysine (horse heart cytochrome c-72; product: a single lysine residue at position 72 of horse heart cytochrome c is methylated); S-adenosyl-L-methionine + cytochrome c L-lysine -> S-adenosyl-L-homocysteine + cytochrome c N6-methyl-L-lysine (horse heart cytochrome c-72; product: mixture of epsilon-N-monomethyllysine, epsilon-N-dimethyllysine and epsilon-N-trimethyllysine in the ratio 1:3:4); S-adenosyl-L-methionine + cytochrome c L-lysine -> S-adenosyl-L-homocysteine + cytochrome c N6-methyl-L-lysine (also CNBr peptides of horse heart cytochrome c can serve as substrates, overview; product: a single lysine residue at position 72 of horse heart cytochrome c is methylated); S-adenosyl-L-methionine + cytochrome c L-lysine -> S-adenosyl-L-homocysteine + cytochrome c N6-methyl-L-lysine (also CNBr peptides of horse heart cytochrome c can serve as substrates, overview; product: mixture of epsilon-N-monomethyllysine, epsilon-N-dimethyllysine and epsilon-N-trimethyllysine in the ratio 1:3:4); S-adenosyl-L-methionine + [cytochrome c]-L-lysine <=> S-adenosyl-L-homocysteine + [cytochrome c]-N6-methyl-L-lysine
Inhibitors (-): S-adenosyl-L-homocysteine (competitive versus S-adenosyl-L-methionine); S-adenosyl-L-methionine
Ki: 0.002 mM for S-adenosyl-L-methionine
KM: 0.007 mM for CNBr peptide (residue 1-80 of horse heart cytochrome c); 0.03 mM for [cytochrome c]-L-lysine (of horse heart, heme-free); 0.04 mM for CNBr peptide (residue 1-65 or residue 66-104 of horse heart cytochrome c); 0.2 mM for [cytochrome c]-L-lysine (of horse heart, ethanol-denatured); 0.32 mM for [cytochrome c]-L-lysine (of horse heart, native); 1.7 mM for [cytochrome c]-L-lysine; 19 mM for S-adenosyl-L-methionine
Specific activity: 0.0295 µmol/min/mg (purified enzyme)
Localisation: cytosol; overview
Source tissue: mycelium
Molecular weight: 120000 Da (gel filtration)
pH optimum: 9 (assay at)
Temperature optimum: 37 °C (assay at)
Storage: 0-4°C, 50% saturated ammonium sulfate, stable for several months

DiMaria, P.; Kim, S.; Paik, W.K. Cytochrome c specific methylase from wheat germ (1982), Biochemistry, 21, 1036-1044.
Organisms: Triticum aestivum
Natural substrates and products: S-adenosyl-L-methionine + cytochrome c L-lysine -> S-adenosyl-L-homocysteine + cytochrome c N6-methyl-L-lysine
Substrates and products: S-adenosyl-L-methionine + cytochrome c L-lysine -> S-adenosyl-L-homocysteine + cytochrome c N6-methyl-L-lysine (avian cytochromes c are much better substrates than those from mammalian sources); S-adenosyl-L-methionine + cytochrome c L-lysine -> S-adenosyl-L-homocysteine + cytochrome c N6-methyl-L-lysine (horse heart cytochrome c-72); S-adenosyl-L-methionine + cytochrome c L-lysine -> S-adenosyl-L-homocysteine + cytochrome c N6-methyl-L-lysine (does not randomly methylate cytochrome c, but shows absolute specificity for some amino acid sequences); S-adenosyl-L-methionine + cytochrome c L-lysine -> S-adenosyl-L-homocysteine + cytochrome c N6-methyl-L-lysine (also CNBr peptides of horse heart cytochrome c can serve as substrates, overview); S-adenosyl-L-methionine + cytochrome c L-lysine -> S-adenosyl-L-homocysteine + cytochrome c N6-methyl-L-lysine (overview: substrate activity of various cytochromes c); S-adenosyl-L-methionine + [apocytochrome c]-L-lysine <=> S-adenosyl-L-homocysteine + [apocytochrome c]-N6-methyl-L-lysine
Inhibitors (-): S-Adenosyl-D-homocysteine; S-adenosyl-L-homocysteine
KM: 0.000121 mM for [apocytochrome c]-L-lysine
Specific activity: 0.000508 µmol/min/mg (purified enzyme)
Source tissue: germ

DiMaria, P.; Polastro, E.; DeLange, R.J.; Kim, S.; Paik, W.K. Studies on cytochrome c methylation in yeast (1979), J. Biol. Chem., 254, 4645-4652.
Organisms: Saccharomyces cerevisiae
Natural substrates and products: S-adenosyl-L-methionine + cytochrome c L-lysine -> S-adenosyl-L-homocysteine + cytochrome c N6-methyl-L-lysine (in vivo methylation of cytochrome c in yeast occurs probably before cytochrome c is attached to the mitochondria); S-adenosyl-L-methionine + cytochrome c L-lysine -> S-adenosyl-L-homocysteine + cytochrome c N6-methyl-L-lysine (regulation of enzyme and cytochrome c substrate is not in parallel manner)
Substrates and products: S-adenosyl-L-methionine + cytochrome c L-lysine -> S-adenosyl-L-homocysteine + cytochrome c N6-methyl-L-lysine (specific for unmethylated cytochrome c; product: a single lysine residue at position 72 of horse heart cytochrome c is methylated); S-adenosyl-L-methionine + cytochrome c L-lysine -> S-adenosyl-L-homocysteine + cytochrome c N6-methyl-L-lysine (specific for unmethylated cytochrome c; product: 9:17:74); S-adenosyl-L-methionine + cytochrome c L-lysine -> S-adenosyl-L-homocysteine + cytochrome c N6-methyl-L-lysine (specific for unmethylated cytochrome c; product: mixture of epsilon-N-monomethyllysine, epsilon-N-dimethyllysine and epsilon-N-trimethyllysine in the ratio 1:3:4); S-adenosyl-L-methionine + cytochrome c L-lysine -> S-adenosyl-L-homocysteine + cytochrome c N6-methyl-L-lysine (horse heart cytochrome c-72; product: a single lysine residue at position 72 of horse heart cytochrome c is methylated); S-adenosyl-L-methionine + cytochrome c L-lysine -> S-adenosyl-L-homocysteine + cytochrome c N6-methyl-L-lysine (horse heart cytochrome c-72; product: 9:17:74); S-adenosyl-L-methionine + cytochrome c L-lysine -> S-adenosyl-L-homocysteine + cytochrome c N6-methyl-L-lysine (horse heart cytochrome c-72; product: mixture of epsilon-N-monomethyllysine, epsilon-N-dimethyllysine and epsilon-N-trimethyllysine in the ratio 1:3:4); S-adenosyl-L-methionine + cytochrome c L-lysine -> S-adenosyl-L-homocysteine + cytochrome c N6-methyl-L-lysine (overview: substrate activity of various cytochromes c; product: a single lysine residue at position 72 of horse heart cytochrome c is methylated); S-adenosyl-L-methionine + cytochrome c L-lysine -> S-adenosyl-L-homocysteine + cytochrome c N6-methyl-L-lysine (overview: substrate activity of various cytochromes c; product: 9:17:74); S-adenosyl-L-methionine + cytochrome c L-lysine -> S-adenosyl-L-homocysteine + cytochrome c N6-methyl-L-lysine (overview: substrate activity of various cytochromes c; product: mixture of epsilon-N-monomethyllysine, epsilon-N-dimethyllysine and epsilon-N-trimethyllysine in the ratio 1:3:4); S-adenosyl-L-methionine + [cytochrome c]-L-lysine <=> S-adenosyl-L-homocysteine + [cytochrome c]-N6-methyl-L-lysine
Inhibitors (-): S-adenosyl-L-homocysteine
KM: 0.04 mM for S-adenosyl-L-methionine; 1.33 mM for [cytochrome c]-L-lysine (of horse heart)
Specific activity: 0.000117 µmol/min/mg (partially purified enzyme)
Molecular weight: 97000 Da (gel filtration)
pH optimum: 9
Storage: -20°C, pH 7.0, crude extract supernatant, stable; purified enzyme is stabilized by addition of 66% ammonium sulfate during storage
Purification: partially